Functions and pathways of the type II MAGEs, MAGE-F1 and -L2
Emerging roles of the MAGE protein family in stress response pathways. Rebecca R. Florke Gee, et al. J Biol Chem. 2020 Nov 20;295(47):16121-16155. PMC7681028, F6

Functions and pathways of the type II MAGEs, MAGE-F1 and -L2. A, MAGE-F1 controls flux through the CIA pathway by regulating MMS19 protein levels. MAGE-F1 interacts with the E3 ligase NSE1 to form an MRL that ubiquitinates MMS19, promoting its degradation. Decreased MMS19 protein levels lead to decreased iron-sulfur (Fe-S) cluster incorporation into downstream targets, like DNA repair enzymes. B, increased levels of MAGE-F1 contribute to dysregulated iron homeostasis by degrading MMS19 and genotoxic stress by suppressing DNA repair pathways. C, MAGE-L2 contributes to the neurodevelopmental disorders PWS and SYS. Mage-l2–null mice exhibit decreased levels of mature neuropeptides, transmembrane receptors, like LepR, and circadian rhythm proteins, all of which may contribute to impaired adaptation to recurring and acute changes in the environment and contribute to the phenotypes seen in KO mice and PWS and SYS patients. Administration of oxytocin immediately after birth or during the first postnatal week rescues survival and normal adult social behavior of Mage-l2–null mice. D, MAGE-L2 is involved in endosomal protein trafficking. Cargo proteins on endosomes are trafficked to either the plasma membrane, the trans-Golgi network, or the lysosome for degradation. The retromer complex (blue) recognizes cargo proteins and, based on their destination, sorts them into endosomal tubules reshaped by localized F-actin patches. VPS35 interacts with the WASH regulatory complex (pink). The MUST complex (MAGE-L2-USP7-TRIM27) activates WASH by adding a Lys-63–linked polyubiquitin chain, which recruits ARP2/3 and promotes downstream F-actin nucleation.

Possible Homo sapiens genes, matched automatically to the figure's text: MMS19, POLD1, RTEL1, FES, LEPR, CLOCK, CRY1, VPS29, VPS35, MAGEL2, TRIM27, USP7
